Regulator: ZNF418 (zinc finger protein 418)
Species: Homo sapiens
Database: CollecTRI2
Regulator class: DNA-binding transcription factor
Content: signed links from curated resources and from text mining of abstracts (ExTRI2); counts in brackets are statements of an increase or a decrease

Repressed targets (4):
- MMP2 (matrix metallopeptidase 2): ExTRI2; PMID 29065170
- MYH7 (myosin heavy chain 7): ExTRI2; PMID 29065170
- NPPA (natriuretic peptide A): ExTRI2; PMID 29065170
- NPPB (natriuretic peptide B): ExTRI2; PMID 29065170
